Chorismate biosynthesis in Serratia proteamaculans (strain 568)

Class: Metabolic intermediate biosynthesis

Sub-pathway: chorismate from D-erythrose 4-phosphate and phosphoenolpyruvate
Step 2 of 7: 3-dehydroquinate synthase, gene aroB (Spro_4604), UniProt A8GKQ7, EC 4.2.3.4
  7-phospho-2-dehydro-3-deoxy-D-arabino-heptonate = 3-dehydroquinate + phosphate [RHEA:21968]
  Cofactors: Co(2+), Zn(2+), NAD(+)
  Location: Cytoplasm
  Function: Catalyzes the conversion of 3-deoxy-D-arabino-heptulosonate 7-phosphate (DAHP) to dehydroquinate (DHQ).
  Evidence for the pathway: by sequence model
Step 4 of 7: Shikimate dehydrogenase (NADP(+)), gene aroE (Spro_4506), UniProt A8GKG0, EC 1.1.1.25
  shikimate + NADP(+) = 3-dehydroshikimate + NADPH + H(+) [RHEA:17737]
  Function: Involved in the biosynthesis of the chorismate, which leads to the biosynthesis of aromatic amino acids. Catalyzes the reversible NADPH linked reduction of 3-dehydroshikimate (DHSA) to yield shikimate (SA).
  Evidence for the pathway: by sequence model
Step 5 of 7: Shikimate kinase 1, gene aroK (Spro_4605), UniProt A8GKQ8, EC 2.7.1.71
  shikimate + ATP = 3-phosphoshikimate + ADP + H(+) [RHEA:13121]
  Cofactors: Mg(2+)
  Location: Cytoplasm
  Evidence for the pathway: by sequence model
Step 5 of 7: Shikimate kinase 2, gene aroL (Spro_1018), UniProt A8GAI2, EC 2.7.1.71
  shikimate + ATP = 3-phosphoshikimate + ADP + H(+) [RHEA:13121]
  Cofactors: Mg(2+)
  Location: Cytoplasm
  Evidence for the pathway: by sequence model
Step 6 of 7: 3-phosphoshikimate 1-carboxyvinyltransferase, gene aroA (Spro_1707), UniProt A8GCH1, EC 2.5.1.19
  3-phosphoshikimate + phosphoenolpyruvate => 5-O-(1-carboxyvinyl)-3-phosphoshikimate + phosphate [RHEA:21256]
  Location: Cytoplasm
  Evidence for the pathway: by sequence model
Step 7 of 7: Chorismate synthase, gene aroC (Spro_3374), UniProt A8GH82, EC 4.2.3.5
  5-O-(1-carboxyvinyl)-3-phosphoshikimate = chorismate + phosphate [RHEA:21020]
  Cofactors: FMNH2
  Evidence for the pathway: by sequence model
